One subsystem of OptFlux repository model iSO783, a genome-scale metabolic model of Shewanella oneidensis MR-1: 34 reactions and 32 genes.

- N2 Acetyl L ornithine + H2O => Acetate + L Ornithine in the cytosol. acetylornithine deacetylase (EC 3.5.1.16), no gene assigned.
- Carbamoyl phosphate + L Ornithine <=> L Citrulline + H + Phosphate in the cytosol. ornithine carbamoyltransferase (EC 2.1.3.3), encoded by SO0277.
- L Aspartate + ATP + L Citrulline => AMP + N omega L Arginino succinate + H + Diphosphate in the cytosol. argininosuccinate synthase (EC 6.3.4.5), encoded by SO0278.
- N omega L Arginino succinate <=> L Arginine + Fumarate in the cytosol. argininosuccinate lyase (EC 4.3.2.1), encoded by SO0279.
- L Arginine + H => Agmatine + CO2 in the cytosol. arginine decarboxylase (EC 4.1.1.19), encoded by SO1870.
- L Arginine + ATP + tRNA Arg HOX => AMP + L Arginyl tRNA Arg + Diphosphate in the cytosol. Arginyl tRNA synthetase (EC 6.1.1.19), encoded by SO4123.
- L Arginine + Succinyl CoA => CoA + H + N2 Succinyl L arginine in the cytosol. Arginine succinyltransferase (EC 2.3.1.109), encoded by SO0618.
- 2 H + 2 H2O + N2 Succinyl L arginine => CO2 + 2 Ammonium + N2 Succinyl L ornithine in the cytosol. Succinylarginine dihydrolase (EC 2.6.1.69), encoded by SO2706.
- 2 Oxoglutarate + N2 Succinyl L ornithine => L Glutamate + N2 Succinyl L glutamate 5 semialdehyde in the cytosol. Succinylornithine transaminase (EC 2.6.1.81), encoded by SO0617.
- Acetyl CoA + L Glutamate => N Acetyl L glutamate + CoA + H in the cytosol. N acetylglutamate synthase (EC 2.3.1.1), encoded by SO4245.
- N Acetyl L glutamate + ATP => N Acetyl L glutamyl 5 phosphate + ADP in the cytosol. acetylglutamate kinase (EC 2.7.2.8), encoded by SO0276.
- N Acetyl L glutamate 5 semialdehyde + NADP+ + Phosphate <=> N Acetyl L glutamyl 5 phosphate + H + Nicotinamide adenine dinucleotide phosphate reduced in the cytosol. N acetyl g glutamyl phosphate reductase (EC 1.2.1.38), encoded by SO0275.
- N2 Acetyl L ornithine + 2 Oxoglutarate <=> N Acetyl L glutamate 5 semialdehyde + L Glutamate in the cytosol. acetylornithine transaminase (EC 2.6.1.11), encoded by SO0617.
- ATP + L Glutamate + Putrescine => ADP + gammaglutamyl putrescine + H + Phosphate in the cytosol. gammaglutamyl putrescine synthetase, encoded by SO1268.
- gammaglutamyl putrescine + H2O + O2 => gammaglutamyl gamma aminobutyraldehyde + Hydrogen peroxide + Ammonium in the cytosol. gammaglutamyl putrescine oxidase, encoded by SO1274.
- gammaglutamyl gamma aminobutyraldehyde + H2O + NADP+ => gammaglutamyl gamma aminobutyrate + 2 H + Nicotinamide adenine dinucleotide phosphate reduced in the cytosol. gammaglutamyl gamma aminobutyraldehyde dehydrogenase, encoded by SO1275.
- gammaglutamyl gamma aminobutyrate + H2O => 4 Aminobutanoate + L Glutamate in the cytosol. gammaglutamyl gamma aminobutyrate hydrolase, encoded by SO1267.
- 4 Aminobutanoate + 2 Oxoglutarate => L Glutamate + Succinic semialdehyde in the cytosol. 4 aminobutyrate transaminase (EC 2.6.1.19), encoded by SO1276.
- ATP + L Glutamate => ADP + L Glutamate 5 phosphate in the cytosol. glutamate 5 kinase (EC 2.7.2.11), encoded by SO1121.
- L Glutamate 5 phosphate + H + Nicotinamide adenine dinucleotide phosphate reduced => L Glutamate 5 semialdehyde + NADP+ + Phosphate in the cytosol. glutamate 5 semialdehyde dehydrogenase (EC 1.2.1.41), encoded by SO1122.
- L Glutamate 5 semialdehyde <=> 1 Pyrroline 5 carboxylate + H + H2O in the cytosol. L glutamate 5 semialdehyde dehydratase spontaneous, no gene assigned.
- 1 Pyrroline 5 carboxylate + 2 H2O + NAD+ => L Glutamate + H + Nicotinamide adenine dinucleotide reduced in the cytosol. 1 pyrroline 5 carboxylate dehydrogenase (EC 1.5.1.12), encoded by SO3774.
- 1 Pyrroline 5 carboxylate + 2 H + Nicotinamide adenine dinucleotide phosphate reduced => NADP+ + L Proline in the cytosol. pyrroline 5 carboxylate reductase (EC 1.5.1.2), encoded by SO3354.
- L Proline + Ubiquinone 8 => 1 Pyrroline 5 carboxylate + H + Ubiquinol 8 in the cytosol. proline oxidase (EC 1.5.1.2), encoded by SO3774.
- ATP + L Proline + tRNA Pro HOX => AMP + Diphosphate + L Prolyl tRNA Pro in the cytosol. Prolyl tRNA synthetase (EC 6.1.1.15), encoded by SO3154.
- H2O + NAD+ + Succinic semialdehyde => 2 H + Nicotinamide adenine dinucleotide reduced + Succinate in the cytosol. succinate semialdehyde dehydrogenase NAD (EC 1.2.1.16), encoded by SO3496.
- H2O + NAD+ + N2 Succinyl L glutamate 5 semialdehyde => 2 H + Nicotinamide adenine dinucleotide reduced + N2 Succinyl L glutamate in the cytosol. Succinylglutamic semialdehyde dehydrogenase (EC 1.2.1.71), encoded by SO0619.
- H2O + N2 Succinyl L glutamate => L Glutamate + Succinate in the cytosol. Succinylglutamate desuccinylase (EC 3.5.1.96), encoded by SO2338.
- H + L Ornithine => CO2 + Putrescine in the cytosol. ornithine decarboxylase (EC 4.1.1.17), encoded by SO0314 or SO4136.
- S Adenosylmethioninamine + Putrescine => 5 Methylthioadenosine + H + Spermidine in the cytosol. spermidine synthase (EC 2.5.1.16), encoded by SO3763.
- 5 Methylthioadenosine + H2O => 5 Methylthio D ribose + Adenine in the cytosol. methylthioadenosine nucleosidase (EC 3.2.2.16), encoded by SO1322 or SO3705.
- S Adenosylmethioninamine + Spermidine => 5 Methylthioadenosine + H + Spermine in the cytosol. spermine synthase (EC 2.5.1.22), encoded by SO3763.
- S Adenosyl L methionine + H <=> S Adenosylmethioninamine + CO2 in the cytosol. Adenosylmethionine decarboxylase (EC 4.1.1.50), encoded by SO1871.
- 2 ATP + L Glutamine + H2O + Bicarbonate => 2 ADP + Carbamoyl phosphate + L Glutamate + 2 H + Phosphate in the cytosol. carbamoyl phosphate synthase glutamine hydrolysing (EC 6.3.5.5), encoded by SO1141 and SO1142.

Subsystem: Arginine and Proline Metabolism